WNK1 (WNK lysine deficient protein kinase 1)
Signalling relations curated in SPIKE. Organism: Homo sapiens.

- Upstream: ATR regulates (effect not stated) WNK1 by phosphorylation. QIN [Mu 2007, PMID 17478428]
- Upstream: ATM regulates (effect not stated) WNK1 by phosphorylation [Matsuoka 2007, PMID 17525332]
- Interacts with: OXSR1 [PMID 17721439]; GLIS2 (Y2H) [PMID 17289029]; FLNC (Y2H) [PMID 20936779]; CLTC (Y2H) [PMID 20936779]; PRKAR1A (Y2H) [PMID 20936779]; COPS5 (Y2H) [PMID 20936779]; SLC9A1 (Y2H) [PMID 20936779]; CSDE1 (Y2H) [PMID 20936779]; YWHAE (Y2H) [PMID 20936779]; YWHAG (Y2H) [PMID 20936779]; YWHAZ (Y2H) [PMID 20936779]; TNRC6A (Y2H) [PMID 20936779]; ZYX (Y2H) [PMID 20936779]; ZNF106 (Y2H) [PMID 20936779]; PRKAR1B (Y2H) [PMID 20936779]; TSC22D1 (Y2H) [PMID 20936779]; BAG3 (Y2H) [PMID 20936779]; WNK1 (Y2H) [PMID 20936779]; WNK1 (Y2H) [PMID 20936779]; WNK2 (Y2H) [PMID 20936779]; RANBP9 (Y2H) [PMID 20936779]; ME2 (Y2H) [PMID 17145710]; MAP2K1 (Y2H) [PMID 20936779]; ATXN1 (IP) [PMID 16713569]; ATP8 (Y2H) [PMID 20936779]